2,3,6,8,9-pentahydroxy-1-oxo-3-(2-oxopropyl)-1,2,3,4-tetrahydroanthracene-2-carboxyl-[ACP] (cpd43049) in ModelSEED biochemistry

Formed in:
- NADPH + O2 + H+ + 3,6,8,9-tetrahydroxy-1-oxo-3-(2-oxopropyl)-1,2,3,4-tetrahydroanthracene-2-carboxyl-[ACP] <=> H2O + NADP + 2,3,6,8,9-pentahydroxy-1-oxo-3-(2-oxopropyl)-1,2,3,4-tetrahydroanthracene-2-carboxyl-[ACP] (rxn55597)
Consumed in:
- H2O + 2,3,6,8,9-pentahydroxy-1-oxo-3-(2-oxopropyl)-1,2,3,4-tetrahydroanthracene-2-carboxyl-[ACP] <=> H+ + ACP + 2,3,6,8,9-pentahydroxy-1-oxo-3-(2-oxopropyl)-1,2,3,4-tetrahydroanthracene-2-carboxylate (rxn55598)